PUF2 (SGD:S000006246)
Organism: Saccharomyces cerevisiae S288C
Type: Gene Ontology causal activity model

Annotated activities:
- PUF2 has mRNA binding [PMID 23222640]
- PUF2 acts in nuclear-transcribed mRNA catabolic process, deadenylation-dependent decay [PMID 11101532]
Other statements:
- PUF2 (located in cytoplasm) [PMID 14562095]